MNXR181601: alcohol dehydrogenase [NAD(P)+]

Reaction: NADH + neoabietadienal = dehydroabietadienol + NAD(+)
Not balanced or not checked.
Compounds:
- NADH (MNXM10; chebi:57945), C21H27N7O14P2, charge -2, SMILES NC(=O)C1=CN([C@@H]2O[C@H](COP(=O)([O-])OP(=O)([O-])OC[C@H]3O[C@@H](N4C=NC5=C4N=CN=C5N)[C@H](O)[C@@H]3O)[C@@H](O)[C@H]2O)C=CC1
- neoabietadienal (MNXM165010; metacycM:CPD-8711), C20H30O, charge 0, SMILES CC(C)=C1C=C2CCC3[C@](C)(CCC[C@@]3(C)C=O)[C@H]2CC1
- dehydroabietadienol (MNXM738350; metacycM:CPD-8722), C20H30O, charge 0, SMILES CC(C)C1=CC=C2C(=C1)CCC1[C@](C)(CO)CCC[C@]21C
- NAD(+) (MNXM8; chebi:57540), C21H26N7O14P2, charge -1, SMILES NC(=O)C1=CC=C[N+]([C@@H]2O[C@H](COP(=O)([O-])OP(=O)([O-])OC[C@H]3O[C@@H](N4C=NC5=C4N=CN=C5N)[C@H](O)[C@@H]3O)[C@@H](O)[C@H]2O)=C1
EC numbers: 1.1.1.71 (alcohol dehydrogenase [NAD(P)(+)])

The same reaction in each source database:
- ModelSEED rxn36275 (alcohol dehydrogenase [NAD(P)+]; ALCOHOL-DEHYDROGENASE-NADP+-RXN.c.metaexp.CPD-8711_CPD-8722_NAD_NADH; alcohol dehydrogenase [NAD(P)]; alcohol:NAD(P)+ oxidoreductase; aldehyde reductase (NADPH/NADH); retinal reductase): NAD + H+ + dehydroabietadienol = NADH + neoabietadienal
